Curated chemical-gene interactions, Comparative Toxicogenomics Database
Organism: Mus musculus

Interactions in context:
- the compound inhibits the reaction [lipopolysaccharide, E coli O55-B5 results in increased expression of AIF1 protein] (PMID 35272244)
- [the compound co-treated with lipopolysaccharide, E coli O55-B5] results in increased expression of HMOX1 protein (PMID 35272244)
- the compound inhibits the reaction [[Tetradecanoylphorbol Acetate co-treated with Ionomycin] results in increased expression of IFNG mRNA] (PMID 25114106)
- the compound inhibits the reaction [[Tetradecanoylphorbol Acetate co-treated with Ionomycin] results in increased expression of IL10 mRNA] (PMID 25114106)
- the compound inhibits the reaction [[Tetradecanoylphorbol Acetate co-treated with Ionomycin] results in increased expression of IL10 protein] (PMID 25114106)
- the compound inhibits the reaction [[Tetradecanoylphorbol Acetate co-treated with Ionomycin] results in increased expression of IL13 mRNA] (PMID 25114106)
- the compound inhibits the reaction [lipopolysaccharide, E coli O55-B5 results in increased secretion of IL1B protein] (PMID 35272244)
- the compound inhibits the reaction [[Tetradecanoylphorbol Acetate co-treated with Ionomycin] promotes the reaction [NFATC2 protein binds to IL4 promoter]] (PMID 25114106)
- the compound inhibits the reaction [[Tetradecanoylphorbol Acetate co-treated with Ionomycin] results in increased expression of IL4 mRNA] (PMID 25114106)
- the compound inhibits the reaction [[Tetradecanoylphorbol Acetate co-treated with Ionomycin] results in increased expression of IL4 protein] (PMID 25114106)
- the compound inhibits the reaction [lipopolysaccharide, E coli O55-B5 results in increased secretion of IL6 protein] (PMID 35272244)
- the compound inhibits the reaction [lipopolysaccharide, E coli O55-B5 results in increased phosphorylation of MAPK8 protein] (PMID 35272244)
- the compound inhibits the reaction [lipopolysaccharide, E coli O55-B5 results in increased expression of MYD88 protein] (PMID 35272244)
- the compound inhibits the reaction [[Tetradecanoylphorbol Acetate co-treated with Ionomycin] affects the localization of NFATC2 protein] (PMID 25114106)
- the compound inhibits the reaction [lipopolysaccharide, E coli O55-B5 results in increased phosphorylation of NFKBIA protein] (PMID 35272244)
- the compound inhibits the reaction [lipopolysaccharide, E coli O55-B5 results in increased expression of NOS2 protein] (PMID 35272244)
- [the compound co-treated with lipopolysaccharide, E coli O55-B5] results in increased expression of NQO1 protein (PMID 35272244)
- the compound inhibits the reaction [lipopolysaccharide, E coli O55-B5 results in increased expression of PTGS2 protein] (PMID 35272244)
- the compound inhibits the reaction [lipopolysaccharide, E coli O55-B5 results in increased phosphorylation of RELA protein] (PMID 35272244)
- the compound inhibits the reaction [lipopolysaccharide, E coli O55-B5 results in increased expression of TLR4 protein] (PMID 35272244)
- the compound inhibits the reaction [lipopolysaccharide, E coli O55-B5 results in increased secretion of TNF protein] (PMID 35272244)

Effects on cell and tissue processes:
- the compound inhibits the reaction [lipopolysaccharide, E coli O55-B5 results in increased apoptotic process], in Microglia, Cell Line, Transformed (PMID 35272244)
- the compound results in decreased behavioral response to acetic acid induced pain, in Abdomen (PMID 28962077)
- the compound inhibits the reaction [lipopolysaccharide, E coli O55-B5 results in decreased cellular metabolic process], in Microglia, Cell Line, Transformed (PMID 35272244)
- the compound inhibits the reaction [lipopolysaccharide, E coli O55-B5 results in decreased glial cell projection], in Prefrontal Cortex, Microglia (PMID 35272244)
- the compound inhibits the reaction [lipopolysaccharide, E coli O55-B5 results in decreased glial cell projection], in Substantia Nigra, Microglia (PMID 35272244)
- the compound inhibits the reaction [lipopolysaccharide, E coli O55-B5 results in increased microglial cell proliferation], in Prefrontal Cortex (PMID 35272244)
- the compound inhibits the reaction [lipopolysaccharide, E coli O55-B5 results in increased microglial cell proliferation], in Substantia Nigra (PMID 35272244)
- the compound inhibits the reaction [[lipopolysaccharide, E coli O55-B5 results in increased nitric oxide metabolic process] which results in increased abundance of Nitric Oxide], in Microglia, Cell Line, Transformed (PMID 35272244)
- the compound inhibits the reaction [[lipopolysaccharide, E coli O55-B5 results in increased prostaglandin secretion] which results in increased secretion of Dinoprostone], in Microglia, Cell Line, Transformed (PMID 35272244)
- the compound inhibits the reaction [[[Tetradecanoylphorbol Acetate co-treated with Ionomycin] affects protein import into nucleus] which results in increased import of NFATC2 protein], in T-Lymphocytes, Cells, Cultured (PMID 25114106)
- the compound inhibits the reaction [[lipopolysaccharide, E coli O55-B5 results in increased reactive oxygen species metabolic process] which results in increased abundance of Reactive Oxygen Species], in Microglia, Cell Line, Transformed, Intracellular Space (PMID 35272244)
- the compound inhibits the reaction [lipopolysaccharide, E coli O55-B5 affects regulation of cell size], in Prefrontal Cortex, Microglia (PMID 35272244)
- the compound inhibits the reaction [lipopolysaccharide, E coli O55-B5 affects regulation of cell size], in Substantia Nigra, Microglia (PMID 35272244)
- the compound results in decreased response to heat, in Hindlimb (PMID 28962077)
- the compound results in decreased response to heat, in Tail (PMID 28962077)

Compound: 6-methoxyflavone (MeSH C000593132)
